Possible Homo sapiens genes, matched automatically to the figure's text: ATP2A3, ATP2A2, ATP2A1, RYR1

Caption: Summary of substances targeting ER, mitochondria, oxidative stress and altered Ca2+ homeostasis. Salubrinal increases the unfolded protein response (UPR) via phosphorylation of elF2α and activation of PERK. Arimoclomol induces heat shock response. PRE-084 activates Sigma-1 receptor. Uridine increases bioenergetic effects, increases ATP and enhances glycolytic energy production. CGP37157 blocks mNCE. Cyclopiazonic acid blocks SERCA. S(+)-Apomorphine activates the Nrf2/ARE pathway. Melatonin directly scavenges free radicals.
Paper: The ER mitochondria calcium cycle and ER stress response as therapeutic targets in amyotrophic lateral sclerosis. Vedrana Tadic, et al. Front Cell Neurosci. 2014;8:147. PMC4039088, F4
Pathway figure: Summary of substances targeting ER, mitochondria, oxidative stress and altered Ca2+ homeostasis
